N-hydroxyl-tryptamine oxidoreductase
KEGG reaction R08605

Equation
N-Hydroxyl-tryptamine <=> Indole-3-acetaldehyde oxime

Compounds
Indole-3-acetaldehyde oxime (C02937, C10H10N2O)
N-Hydroxyl-tryptamine (C17203, C10H12N2O)

Substrate-product pairs
Indole-3-acetaldehyde oxime / N-Hydroxyl-tryptamine (RC02332)

Pathways
Tryptophan metabolism (map00380)
Metabolic pathways (map01100)

Enzymes
(EC 2.5.1.-)

Comment
incomplete reaction
